ADO1 (SGD:S000003866)
GO-CAM causal activity model. Organism: Saccharomyces cerevisiae S288C.

Annotated activities:
- ADO1 has adenosine kinase activity [direct assay: PMID 11223943]
- ADO1 acts in purine nucleobase metabolic process [mutant phenotype: PMID 11223943]
Other statements:
- ADO1 (located in cytoplasm) [high throughput direct assay: PMID 14562095]
- ADO1 (located in nucleus) [high throughput direct assay: PMID 14562095]